Protein dithiol (cpd12072) in ModelSEED biochemistry

formula C7H11N3O3R2S2, charge 0, mass 251.0; SMILES *NC(=O)[C@@H](CS)NC(=O)[C@@H](CS)NC(*)=O

Synonyms: [protein]-dithiol

KEGG C02315; BiGG protdt

Formed in:
- H2O + Vitamin K1 + Protein disulfide <=> Vitamin K1 oxide + Protein dithiol (rxn48862)
- 3 H2O + H2S + Protein disulfide + 2 Sulfur-Acceptors <=> 4 H+ + Sulfite + Protein dithiol + 2 Donor-H2 (rxn53194)
- Protein disulfide + Phytonadiol <=> Vitamin K1 + Protein dithiol (rxn54348)
Consumed in:
- NAD + Protein dithiol <=> NADH + H+ + Protein disulfide (rxn06525, EC 1.8.1.8)
- NADP + Protein dithiol <=> NADPH + H+ + Protein disulfide (rxn06526, EC 1.8.1.8)
- Oxidized glutathione + Protein dithiol <=> 2 GSH + Protein disulfide (rxn06527, EC 1.8.4.2)
- 2-C-methyl-D-erythritol2-4-cyclodiphosphate + Protein dithiol <=> H2O + H+ + 1-Hydroxy-2-methyl-2-butenyl 4-diphosphate + Protein disulfide (rxn06991, EC 1.17.4.3)
- Lipid hydroperoxide + Protein dithiol <=> H2O + Alcohol + Protein disulfide (rxn48593)
- ATP + Protein dithiol + [peroxiredoxin]-S-hydroxy-S-oxy-L-cysteine <=> ADP + Phosphate + H+ + Protein disulfide + [peroxiredoxin]-S-hydroxy-L-cysteine (rxn49149)
- Protein dithiol + [DsbA protein]-disulfide <=> Protein disulfide + [DsbA protein]-dithiol (rxn49228)
- trdox + Protein dithiol <=> Protein disulfide + thioredoxin-dithiol (rxn49367)
- O2 + Protein dithiol <=> H2O2 + Protein disulfide (rxn54614)
- Protein dithiol + [DsbD protein]-disulfide <=> Protein disulfide + [DsbB protein]-dithiol (rxn55090)